MNXR172005: reaction in the MetaNetX namespace

Reaction: a 2-acyl-sn-glycero-3-phosphocholine (MNXM1108087) + N-acyl-1-O-(1Z-alkenyl)-2-acyl-sn-glycero-3-phosphoethanolamine (MNXM742351) = a 1,2-diacyl-sn-glycero-3-phosphocholine (MNXM1364390) + a 1-O-(1Z-alkenyl)-2-acyl-sn-glycero-3-phosphoethanolamine (MNXM1516)
Not balanced or not checked.
Compounds:
- a 2-acyl-sn-glycero-3-phosphocholine (MNXM1108087; chebi:57875), C9H19NO7P*, charge 0, SMILES [*]C(=O)O[C@H](CO)COP(=O)([O-])OCC[N+](C)(C)C
- N-acyl-1-O-(1Z-alkenyl)-2-acyl-sn-glycero-3-phosphoethanolamine (MNXM742351; chebi:140451), C9H12NO8P*3, charge -1, SMILES [*]/C=C\OC[C@H](COP(=O)([O-])OCCNC([*])=O)OC([*])=O
- a 1,2-diacyl-sn-glycero-3-phosphocholine (MNXM1364390; chebi:57643), C10H18NO8P*2, charge 0, SMILES [*]C(=O)OC[C@H](COP(=O)([O-])OCC[N+](C)(C)C)OC([*])=O
- a 1-O-(1Z-alkenyl)-2-acyl-sn-glycero-3-phosphoethanolamine (MNXM1516; chebi:77290), C8H14NO7P*2, charge 0, SMILES [*]/C=C\OC[C@H](COP(=O)([O-])OCC[NH3+])OC([*])=O

The same reaction in each source database:
- Rhea 63596: a 1-O-(1Z-alkenyl)-2-acyl-sn-glycero-3-phosphoethanolamine + a 1,2-diacyl-sn-glycero-3-phosphocholine = N-acyl-1-O-(1Z-alkenyl)-2-acyl-sn-glycero-3-phosphoethanolamine + a 2-acyl-sn-glycero-3-phosphocholine + H(+)
